# USA300HOU_1856 regulon

Organism: Staphylococcus aureus subsp. aureus USA300_TCH1516
Source: Abasy Atlas

Targets (22):
- USA300HOU_2128, Dps family stress protein
- USA300HOU_1891, ferritin
- Sauraur_010100015817, ferritin
- USA300HOU_1856, Fur family transcriptional regulator
- USA300HOU_1858, peroxiredoxin
- USA300HOU_0792, thioredoxin-disulfide reductase
- Sauraur_010100003177, Fur family transcriptional regulator
- Sauraur_010100004627, thioredoxin-disulfide reductase
- Sauraur_010100007333, ABC superfamily ATP binding cassette transporter, binding protein
- Sauraur_010100008995, Dps family stress protein
- Sauraur_010100007338, ABC superfamily ATP binding cassette transporter, membrane protein
- USA300HOU_1277, catalase
- USA300HOU_0651, ABC transporter ATP-binding protein
- USA300HOU_0652, ABC transporter ATP-binding protein
- USA300HOU_0653, ABC transporter ATP-binding protein
- Sauraur_010100000689, Fur family transcriptional regulator
- USA300HOU_1499, Fur family transcriptional regulator
- Sauraur_010100013133, peroxiredoxin subunit C
- USA300HOU_0404, alkyl hydroperoxide reductase subunit C
- Sauraur_010100003167, possible peroxiredoxin
- Sauraur_010100007343, ABC superfamily ATP binding cassette transporter, ABC protein
- Sauraur_010100003212, catalase
